Organism: Rhizobium leguminosarum bv. trifolii (strain WSM2304)

Sub-pathway: AMP from IMP
Step 1 of 2: Adenylosuccinate synthetase, gene purA (Rleg2_3089), UniProt B5ZMS8, EC 6.3.4.4
  IMP + L-aspartate + GTP = N(6)-(1,2-dicarboxyethyl)-AMP + GDP + phosphate + 2 H(+) [RHEA:15753]
  Cofactors: Mg(2+)
  Location: Cytoplasm
  Evidence for the pathway: by sequence model

Pathway: AMP biosynthesis via de novo pathway (purine metabolism) in Rhizobium leguminosarum bv. trifolii (strain WSM2304).
